A KEGG ortholog group

## Pathways
  beta-Lactam resistance (map01501)

## Functional classification
  KEGG Orthology (KO) > Brite Hierarchies > Protein families: signaling and cellular processes > Antimicrobial resistance genes
  Enzymes > 3. Hydrolases > 3.5  Acting on carbon-nitrogen bonds, other than peptide bonds > 3.5.2  In cyclic amides > 3.5.2.6  beta-lactamase
  Antimicrobial resistance genes > Gene variants > beta-Lactamase genes > Class D [MT]
  Antimicrobial resistance: KEGG signatures [br01600.html] > Signature KOs for antimicrobial resistance

This ortholog is beta-lactamase class D OXA-2.
KEGG ortholog K18791
Symbol: blaOXA-2
EC: 3.5.2.6

## Cross-references
  COG: COG2602
  GO: 0008800 0008658

## References
  Mossakowska D et al. Oxacillin-hydrolysing beta-lactamases. A comparative analysis at nucleotide and amino acid sequence levels. Eur J Biochem 180:309-18 (1989) PMID:2538329
